Pathway figure: Flavonoid biosynthesis pathway of plants modified from [] with an emphasis on A
Paper: TRANSPARENT TESTA GLABRA 1-Dependent Regulation of Flavonoid Biosynthesis. Bipei Zhang, et al. Plants (Basel). 2017 Dec;6(4):65. PMC5750641, F1
Text mining of the figure suggests these Homo sapiens genes: LYST

Caption: Flavonoid biosynthesis pathway of plants modified from [] with an emphasis on A. thaliana seeds. Black arrows highlight the core pathway and substances in A. thaliana discussed in this review. The respective enzymatic steps from the different levels of the pathway are extracted on the right. Examples for different products of OMTs (O-METHYLTRANSFERASEs) are given (isorhamnetin, peonidin, petunidin, malvidin). Note that not all steps occur in A. thaliana and other substances can also occur in A. thaliana: e.g., pelargonidin. See [] for details. The dashed arrow indicates that several proteins and enzymes are required for proanthocyanidin synthesis, deposition and/or further conversion to condensed tannins including transport processes (for a review on flavonoid transport and a few recent findings, see [,]). R2R3-MYELOBLASTOSIS-basic HELIX-LOOP-HELIX-WD40 repeat (MBW(AtTTG1)) complexes predominantly regulate late biosynthetic genes encoding for the core pathway enzymes. Dashed line: the assumed “border” between early and late biosynthetic genes and products in A. thaliana [,,]. Boxed enzymes are under differential developmental regulation of MBW(AtTTG1) complexes. See for details. Reduced levels of isorhamnetin in seeds of ttg1-1, but not transparent testa (tt)2 and tt8 mutants, indicate that the border might need some adjustment or that additional AtTTG1-dependent regulation occurs []. CHS: CHALCONE SYNTHASE, CHI: CHALCONE ISOMERASE, F3H: FLAVANONE 3-HYDROXYLASE, F3′H: FLAVONOID 3′ HYDROXYLASE, FLS: FLAVONOL SYNTHASE, DFR: DIHYDROFLAVONOL 4-REDUCTASE, LDOX: LEUCOANTHOCYANIDIN DIOXYGENASE, ANS: ANTHOCYANIDIN SYNTHASE, ANR: ANTHOCYANIDIN REDUCTASE, BAN: BANYLUS, EBG: early biosynthetic genes, LBG: late biosynthetic genes.
